Regulator: Ternatin
Type: chemical
Organism: Homo sapiens
Identifier: CID:5459184

Targets:
Ternatin (chemical) down-regulates the activity of EEF1A1 by chemical inhibition. PMID 26651998